An enzyme

[Reaction]
- N-formimidoyl-L-glutamate + H2O = N-formyl-L-glutamate + NH3

[Reactions in KEGG]
- Amidine + H2O <=> Amide + Ammonia (R06138)
- N-Formimino-L-glutamate + H2O <=> N-Formyl-L-glutamate + Ammonia (R02286)

[Substrates]
- N-formimidoyl-L-glutamate; H2O

[Products]
- N-formyl-L-glutamate; NH3

[Pathways]
- Histidine metabolism (map00340)
- Metabolic pathways (map01100)

The enzyme described above: formimidoylglutamate deiminase
EC 3.5.3.13
Class: Hydrolases > Acting on carbon-nitrogen bonds, other than peptide bonds > In linear amidines
Systematic name: N-formimidoyl-L-glutamate iminohydrolase
Also called: formiminoglutamate deiminase; formiminoglutamic iminohydrolase

[Orthologs]
- formimidoylglutamate deiminase (hutF, K05603)

[History]
- EC 3.5.3.13 created 1975, modified 2000

[References]
- Wickner RB and Tabor H. N-Formimino-L-glutamate iminohydrolase (Pseudomonas sp.). Methods Enzymol 17B:80-84 (1971)
